Relations of Homo sapiens MIR4795 in Comparative Toxicogenomics Database, through Pathway Commons

MIR4795 is affected by paraquat [PMID 28619522].